One subsystem of iNF517, a genome-scale metabolic model of Lactococcus lactis subsp. cremoris MG1363: 2 reactions and 6 genes.

1. Spermidine transport via ABC system, EC 3.6.3.31
   ATP [cytosol] + H2O [cytosol] + Spermidine [extracellular space] => ADP [cytosol] + H+ [cytosol] + Phosphate [cytosol] + Spermidine [cytosol]
   Genes: LLMG_RS06730 and LLMG_RS06725 and LLMG_RS06720 and LLMG_RS06715

2. Galactitol transport via PEP:Pyr PTS
   Galactitol [extracellular space] + Phosphoenolpyruvate [cytosol] => Galactitol 1-phosphate [cytosol] + Pyruvate [cytosol]
   Genes: LLMG_RS00670 and LLMG_RS00675

Genes: LLMG_RS06730, LLMG_RS06725, LLMG_RS06720, LLMG_RS06715, LLMG_RS00670, LLMG_RS00675

Subsystem: Transport Extracellular